Reaction: S-Adenosyl-L-methionine + Caffeyl alcohol <-> S-Adenosyl-L-homocysteine + Coniferyl alcohol (SABIO-RK)

Triticum aestivum: caffeate O-methyltransferase (EC 2.1.1.68), OMT2 (Q38J50). Source: Characterization of a caffeic acid 3-O-methyltransferase from wheat and its function in lignin biosynthesis (PMID 17976886).
  Caffeyl alcohol + S-Adenosyl-L-methionine => S-Adenosyl-L-homocysteine + Coniferyl alcohol; rate law Michaelis-Menten; recombinant; 30 °C; kcat/Km(Caffeyl alcohol) 1.725e+06 M^-1 s^-1, Vmax 3.55e-06 ± 3.1e-07 katal g^-1, Km(Caffeyl alcohol) 8.403e-05 ± 6.34e-06 M